KCTD8
Organism: Homo sapiens
Protein name: BTB/POZ domain-containing protein KCTD8

Ligands in cell-cell communication lists:
1. gamma-Aminobutyric acid: listed by MEBOCOST; metabolite channel